L-lysine Degradation

ModelSEED biochemistry holds 51 reactions in this class.

Broader classes: Proteinogenic Amino Acid Degradation; Amino Acid Degradation; Degradation/Utilization/Assimilation

Pathways whose reactions all fall in this class (15):
- acetate and ATP formation from acetyl-CoA I (2 reactions)
- L-lysine degradation I (1 reactions)
- L-lysine degradation II (L-pipecolate pathway) (12 reactions)
- L-lysine degradation III (6 reactions)
- L-lysine degradation IV (5 reactions)
- L-lysine degradation IX (2 reactions)
- L-lysine degradation V (12 reactions)
- L-lysine degradation VI (3 reactions)
- L-lysine degradation VII (3 reactions)
- L-lysine degradation VIII (2 reactions)
- L-lysine degradation X (6 reactions)
- L-lysine degradation XI (mammalian) (7 reactions)
- L-lysine fermentation to acetate and butanoate (11 reactions)
- L-pipecolate biosynthesis (4 reactions)
- superpathway of L-lysine degradation (45 reactions)